L-leucine biosynthesis in Saccharolobus solfataricus (strain ATCC 35092 / DSM 1617 / JCM 11322 / P2) (Sulfolobus solfataricus)

Class: Amino-acid biosynthesis

Sub-pathway: L-leucine from 3-methyl-2-oxobutanoate
Step 1 of 4: 2-isopropylmalate synthase, gene leuA (SSO2407), UniProt Q97W36, EC 2.3.3.13
  3-methyl-2-oxobutanoate + acetyl-CoA + H2O => (2S)-2-isopropylmalate + CoA + H(+) [RHEA:21524]
  Cofactors: a divalent metal cation
  Function: Catalyzes the condensation of the acetyl group of acetyl-CoA with 3-methyl-2-oxobutanoate (2-oxoisovalerate) to form 3-carboxy-3-hydroxy-4-methylpentanoate (2-isopropylmalate). Carries out the first step of the leucine biosynthesis pathway.
  Evidence for the pathway: by similarity
Step 2 of 4: 3-isopropylmalate dehydratase large subunit, gene leuC (SSO2471), UniProt Q97VY2, EC 4.2.1.33
  (2R,3S)-3-isopropylmalate = (2S)-2-isopropylmalate [RHEA:32287]
  Cofactors: [4Fe-4S] cluster
  Function: Catalyzes the isomerization between 2-isopropylmalate and 3-isopropylmalate, via the formation of 2-isopropylmaleate.
  Evidence for the pathway: by sequence model
Step 2 of 4: 3-isopropylmalate dehydratase small subunit, gene leuD (SSO2470), UniProt Q97VY3, EC 4.2.1.33
  (2R,3S)-3-isopropylmalate = (2S)-2-isopropylmalate [RHEA:32287]
Step 3 of 4: 3-isopropylmalate dehydrogenase, gene leuB (SSO0723), UniProt Q9UXB2, EC 1.1.1.85
  (2R,3S)-3-isopropylmalate + NAD(+) = 4-methyl-2-oxopentanoate + CO2 + NADH [RHEA:32271]
  Cofactors: Mg(2+), Mn(2+)
  Location: Cytoplasm
